# N-acyl-D-mannosamine:NAD+ 1-oxidoreductase
KEGG reaction R02651

[Equation]
N-Acyl-D-mannosamine + NAD+ <=> N-Acyl-D-mannosaminolactone + NADH + H+

[Compounds]
- NAD+ (C00003, C21H28N7O14P2)
- NADH (C00004, C21H29N7O14P2)
- H+ (C00080, H)
- N-Acyl-D-mannosamine (C00625, C7H12NO6R)
- N-Acyl-D-mannosaminolactone (C03792, C7H10NO6R)

[Substrate-product pairs]
- NAD+ / NADH (RC00001)
- N-Acyl-D-mannosamine / N-Acyl-D-mannosaminolactone (RC00066)

[Enzymes]
- N-acylmannosamine 1-dehydrogenase (EC 1.1.1.233)

[Cross-references]
- RHEA: 11543
